SHPRH (Homo sapiens): relations recorded in Comparative Toxicogenomics Database
Pathway Commons computed the links between genes from records about chemicals. Many just mean that two genes share a chemical or a treatment in the cited papers.

SHPRH has its expression controlled by INS [PMID 28628672].
SHPRH is affected by 2,3,7,8-tetrachlorodibenzodioxine [PMID 17101203, 20106945, 21632981, 33387578]; 3-isobutyl-1-methyl-7H-xanthine [PMID 28628672]; CGP 52608 [PMID 28238834]; FR900359 [PMID 37730182]; Resveratrol [PMID 23557933]; acrylamide [PMID 28959563, 32763439]; aflatoxin B1 [PMID 27153756]; aristolochic acid A [PMID 33212167]; atrazine [PMID 22378314]; benzo[a]pyrene diol epoxide I [PMID 19150397]; bisphenol A [PMID 28628672, 31601247]; copper(II) sulfate [PMID 19549813]; cyclosporin A [PMID 25562108]; dexamethasone [PMID 28628672]; hydrogen peroxide [PMID 18951874, 20044591]; indometacin [PMID 28628672]; pentanal [PMID 26079696]; perfluorooctane-1-sulfonic acid [PMID 27153767]; quercetin [PMID 21632981, 35688186]; theophylline [PMID 18951874]; valproic acid [PMID 29154799].
SHPRH is in a complex with RORA.